Pathway figure: : promotion : inhabition
Paper: Autophagy and Apoptosis in Rabies Virus Replication. Saisai Li, et al. Cells. 2024 Jan;13(2). PMC10814280, F2
Candidate Homo sapiens genes, from OCR of the figure and alias matching: GPR17, BCL2, BAX

Caption: : promotion : inhabition. Mechanism of RABV-induced mitochondrial apoptosis. RABV is able to cause mitochondrial apoptosis in late replication and is regulated by the BCL-2 family of genes. The three proteins of RABV, M, G, and P are closely related to apoptosis. The M protein inhibits the anti-apoptotic gene Bcl2, causing mitochondrial apoptosis and the release of cytochrome C and AIF factors. Caspase-dependent pathway (➀): released cytochrome C activates caspase-9, which further activates the downstream caspase-3, causing apoptosis. Non-caspase-dependent pathway (➁): released AIF can directly cause apoptosis
